RHEA:19145: glycosulfatase

Enzyme classification: EC 3.1.6.3, glycosulfatase
Equation: D-glucose 6-sulfate + H2O = sulfate + D-glucose + H(+)
Participants:
- D-glucose 6-sulfate [D-glucopyranose 6-sulfate(1−)]: CHEBI:145427; formula C6H11O9S, charge -1; SMILES O=S(=O)([O-])OC[C@H]1OC(O)[C@H](O)[C@@H](O)[C@@H]1O
- H2O [water]: CHEBI:15377; formula H2O, charge 0; SMILES O
- sulfate: CHEBI:16189; formula O4S, charge -2; SMILES O=S(=O)([O-])[O-]
- D-glucose [D-glucopyranose]: CHEBI:4167; formula C6H12O6, charge 0; SMILES OC[C@H]1OC(O)[C@H](O)[C@@H](O)[C@@H]1O
- H(+) [hydron]: CHEBI:15378; formula H, charge 1; SMILES [H+]
Reaction SMILES (left to right): O=S(=O)([O-])OC[C@H]1OC(O)[C@H](O)[C@@H](O)[C@@H]1O.[H]O[H]>>O=S(=O)([O-])[O-].OC[C@H]1OC(O)[C@H](O)[C@@H](O)[C@@H]1O.[H+]
Status: approved, chemically balanced.
Gene Ontology function: GO:0047966 glycosulfatase activity
Cross-references: MetaCyc GLYCOSULFATASE-RXN; KEGG R00534

Literature: PMID:16748876, PMID:13744184
